Organism: Homo sapiens
Source: CollecTRI2
Regulator class: DNA-binding transcription factor
Content: signed links from curated resources and from text mining of abstracts (ExTRI2); counts in brackets are statements of an increase or a decrease

Activated targets (2):
- SMN1 (survival of motor neuron 1, telomeric): ExTRI2; PMID 31828288
- SMN2 (survival of motor neuron 2, centromeric): ExTRI2; PMID 31828288

Repressed targets (4):
- AFP (alpha fetoprotein): ExTRI2; PMID 18669658
- CDKN2A (cyclin dependent kinase inhibitor 2A): ExTRI2; PMID 20808772
- PLK3 (polo like kinase 3): ExTRI2; PMID 19188452
- ZC3H12A (zinc finger CCCH-type containing 12A): ExTRI2; PMID 31261992

Targets with no sign in the literature, given a positive sign by the database's default rules (4):
- AURKC (aurora kinase C): ExTRI2; PMID 11279021, 20544958
- REST (RE1 silencing transcription factor): ExTRI2; PMID 21284946
- TRIML1 (tripartite motif family like 1): ExTRI2; PMID 19156909
- VEGFA (vascular endothelial growth factor A): ExTRI2; PMID 18398429

Regulator: ZNF845 (zinc finger protein 845)
